Organism: Mus musculus
Source: miRTarBase
Content: experimentally tested microRNA to target interactions; genes are those of the organism named

Weak evidence from HITS-CLIP聽, PMID 24038734 (1):
Vmp1

microRNA: hsa-miR-7159-5p
